Gene cluster studied by experiment.
Organism: Clostridium beijerinckii
Genome: NZ_CP010086.2, 6311368-6316315
Loci: scrARBK
Evidence: clone and expression, enzyme activity assay, Northern Blot
PMID: 10411273

Genes in order:

LF65_RS27485, 1-939 (-): signal transduction protein, PfkB
LF65_RS27490, 932-2389 (-): CAZyme, GH32
LF65_RS27495, 2411-3403 (-): transcription factor, LacI,DBD-SUPERFAMILY + 0036955
LF65_RS27500, 3593-4948 (-): transporter, TC 4.A.1.2.1

The entry described above is starch degradation locus of Clostridium beijerinckii (PUL0568).